Regulon: Zur regulon
Species: Bacteroides fragilis NCTC 9343
Database: RegPrecise 3
Biological process: Zinc homeostasis
Effector: Zinc ion, (Zn2+)
Regulator family: FUR
Regulator locus tag: BF1284
Regulog: Zur - Bacteroidaceae
Regulator type: Transcription factor
Regulation mode: repressor
Size: 2 genes in 1 operons
Method: comparative genomics reconstruction; positions are relative to the first gene's start codon

Regulated operons:
Operon zntA-zur
  Site: TTGCAACTTTGTTGCAC at -64 (score 5.8)
  zntA (BF1283): Zinc-regulated zinc transporting ATPase ZntA
  zur (BF1284): Zinc homeostasis transcriptional regulator Zur, Fur family
